Ligand: VU0285683
Type: synthetic organic

Targets:
mGlu5 receptor [Grm5] (allosteric modulator, negative; pKi 7.8; rat; PMID 20923853)
mGlu5 receptor [Grm5] (allosteric modulator, negative; pIC50 7.6; rat; PMID 20923853)